Text mining of the figure suggests these Homo sapiens genes: MMP2, MMP9, EGFR, AREG

Caption: The mechanism of action between quercetin and signaling pathways of hub genes
Paper: Multidimensional mechanisms of quercetin in diabetic kidney disease. Zhaoyuan Gong, et al. Front Cell Dev Biol. 2026 Feb 25;13(NA). PMC12975762, F6
Pathway figure: Multidimensional mechanisms of quercetin in diabetic kidney disease
